Organism: Mus musculus
Source: PhosphoSitePlus kinase-substrate dataset
Notation: residue and position, then seven residues on each side, with modifiable residues in lower case

Substrates (1):
- Tgfbr1 (transforming growth factor, beta receptor I): S165 VPNEEDPsLDRPFIS (in vitro)

Kinase: Tgfbr2 (transforming growth factor, beta receptor II)
